Maintenance of the G1/S DNA damage checkpoint in the presence and absence of Cdk2
A dual role of Cdk2 in DNA damage response. Ande Satyanarayana, et al. Cell Div. 2009;4:9-9. PMC2690586, Figure 1

Maintenance of the G1/S DNA damage checkpoint in the presence and absence of Cdk2. In response to DNA damage, activation of p53-p21 pathway is not altered in the absence of Cdk2, the primary target of p21 at the G1/S checkpoint. In the presence of Cdk2, the induced p21 inhibits Cdk2/cyclin E complexes in response to DNA damage. In the absence of Cdk2, Cdk1/cyclin E complexes are responsible for promotion of the G1/S transition and as a result become the target for p21 inhibition in response to DNA damage. Nevertheless, Cdk1 is not fully capable to rescue the functions of Cdk2 in DNA damage repair.

Possible Homo sapiens genes, matched automatically to the figure's text: CDK2, CDK1, ATM, ATR
